RHEA:67156: 1-O-(1Z-hexadecenyl)-2-(9Z-octadecenoyl)-sn-glycero-3-phosphocholine + H2O = 1-(1Z-hexadecenyl)-sn-glycero-3-phosphocholine + (9Z)-octadecenoate + H(+)

Participants:
- 1-O-(1Z-hexadecenyl)-2-(9Z-octadecenoyl)-sn-glycero-3-phosphocholine [1-[(1Z)-hexadecenyl]-2-[(9Z)-octadecenoyl]-sn-glycero-3-phosphocholine]: CHEBI:86232; formula C42H82NO7P, charge 0; SMILES CCCCCCCC/C=C\CCCCCCCC(=O)O[C@H](CO/C=C\CCCCCCCCCCCCCC)COP(=O)([O-])OCC[N+](C)(C)C
- H2O [water]: CHEBI:15377; formula H2O, charge 0; SMILES O
- 1-(1Z-hexadecenyl)-sn-glycero-3-phosphocholine: CHEBI:73850; formula C24H50NO6P, charge 0; SMILES CCCCCCCCCCCCCC/C=C\OC[C@@H](O)COP(=O)([O-])OCC[N+](C)(C)C
- (9Z)-octadecenoate [oleate]: CHEBI:30823; formula C18H33O2, charge -1; SMILES CCCCCCCC/C=C\CCCCCCCC(=O)[O-]
- H(+) [hydron]: CHEBI:15378; formula H, charge 1; SMILES [H+]
Reaction SMILES (left to right): CCCCCCCC/C=C\CCCCCCCC(=O)O[C@H](CO/C=C\CCCCCCCCCCCCCC)COP(=O)([O-])OCC[N+](C)(C)C.[H]O[H]>>CCCCCCCCCCCCCC/C=C\OC[C@@H](O)COP(=O)([O-])OCC[N+](C)(C)C.CCCCCCCC/C=C\CCCCCCCC(=O)[O-].[H+]
Status: approved, chemically balanced.
Specific form of: a 1-O-(1Z-alkenyl)-2-acyl-sn-glycero-3-phosphocholine + H2O = a 1-O-(1Z-alkenyl)-sn-glycero-3-phosphocholine + a fatty acid + H(+) (RHEA:44068)

Enzymes curated in Swiss-Prot (4 proteins, 4 organisms):
- Homo sapiens (Human): PNPLA8, Calcium-independent phospholipase A2-gamma (Q9NP80; physiological direction left-to-right; experimental; PMID:10744668)
- Mus musculus (Mouse): Pnpla8, Calcium-independent phospholipase A2-gamma (Q8K1N1; physiological direction left-to-right; by similarity)
- Oryctolagus cuniculus (Rabbit): PNPLA8, Calcium-independent phospholipase A2-gamma (Q5XTS1; physiological direction left-to-right; by similarity)
- Rattus norvegicus (Rat): Pnpla8, Calcium-independent phospholipase A2-gamma (D3ZRC4; physiological direction left-to-right; by similarity)

Literature: PMID:38447580, PMID:10744668
